Mechanisms of GLP-1RAs regarding the asthma and clinical outcomes
GLP-1RAs: antidiabetic drug crossover—new hope for chronic inflammatory airway diseases. Yinan Chen, et al. Respir Res. 2026 Feb 16;27(NA). PMC13014972, F3

Potential mechanisms of GLP-1RAs regarding the asthma and clinical outcomes. GLP-1RAs exert their effects primarily by improving airway inflammation and mucus secretion. GLP-1R activation inhibits the release of epithelial-derived cytokines (TSLP, IL-33) induced by allergens such as Alternaria extract, leading to reduced production of type 2 cytokines (IL-4, IL-5, IL-13) and decreased eosinophil infiltration. This signaling pathway also downregulates cytokine expression (IL-4, IL-8, IL-13) in LPS-stimulated inflammatory environments. PBS, phosphate buffered saline. Orange arrow: positive regulation. Created with biorender.com

Candidate Homo sapiens genes, from OCR of the figure and alias matching: IL33, TSLP, CD69
